Pathway figure: The Acidocalcisome as a Target for Chemotherapeutic Agents in Protozoan Parasites
Paper: The Acidocalcisome as a Target for Chemotherapeutic Agents in Protozoan Parasites. Roberto Docampo, et al. Curr Pharm Des. ;14(9):882-888. PMC2664259, F2

Caption: The DOXP/MEP pathway, present in higher plants, green algae, some bacteria, Plasmodium spp. and yeast as well as the Mevalonate pathway, present in mammals, higher plants, some bacteria, trypanosomatids, and yeast, generate isopentenyl diphosphate (IPP), which isomerizes to dimethylallyl diphosphate (DMAPP). The farnesyl diphosphate synthase (FPPS) catalizes the reaction of DMAPP with IPP to generate geranyl diphosphate (GPP), which incorporates another IPP to generate farnesyl diphosphate (FPP). FPP is the precursor for ubiquinones, heme a, sterols, dolichols and geranylgeranyl diphosphate (GGPP) through the action of GGPP synthase. Bisphosphonates (BP) inhibit the short chain prenyl transferases (FPPS and GGPPS).
